Automatic matches of the figure's words to Homo sapiens gene names (unchecked): BCL2, CUL3, BAX
Automatic matches of the figure's words to Mus musculus gene names (unchecked): Bc1, Bcl2, Cul3, Bax

Caption: The metabolic function of PKM2 is involved in modulating mitochondrial apoptosis of cancer cells; the enhanced glycolysis by PKM2 can attenuate cell apoptosis in cancer cells. PKM2 translocates to the outer membrane of mitochondria under oxidative stress. In the mitochondria, tetrameric PKM2 suppresses the p53 transcriptional activity and p53-related apoptotic pathway in a high oxidation state. Except for the p53-related apoptotic pathway, mitochondrial PKM2 can interact with Bcl2 and phosphorylates Bcl2 at T69, thus sustaining Bcl2 protein stability and controlling mitochondrial membrane permeability. Besides, PKM2 can also enhance the stability of NF-κB p65 subunit, promoting the binding of NF-κB p65 subunit to Bcl-xL promoter, thereby up-regulating the expression of Bcl-xL protein. PKM2 exerts its effects on apoptosis via the caspases-dependent pathway, including the expression of cleaved caspase 3, caspase 7, and caspase 9.
Paper: The Role of PKM2 in the Regulation of Mitochondrial Function: Focus on Mitochondrial Metabolism, Oxidative Stress, Dynamic, and Apoptosis. PKM2 in Mitochondrial Function. Jing Gao, et al. Oxid Med Cell Longev. 2022;2022:7702681. PMC9106463, F3
Pathway figure: PKM2 in the Regulation of Mitochondrial Function: Focus on Mitochondrial Metabolism, Oxidative Stress, Dynamic, and Apoptosis. PKM2 in Mitochondrial Function
